Equation: N(6),N(6)-dimethyl-L-lysyl(4)-[histone H3] + 2 A + 2 H2O = L-lysyl(4)-[histone H3] + 2 formaldehyde + 2 AH2
Left side:
- N(6),N(6)-dimethyl-L-lysyl(4)-[histone H3]: GENERIC:15540; reactive part N(6),N(6)-dimethyl-L-lysine residue (CHEBI:61976, position 4)
- 2 x A [hydrogen acceptor]: CHEBI:13193; formula R, charge 0; SMILES *
- 2 x H2O [water]: CHEBI:15377; formula H2O, charge 0; SMILES O
Right side:
- L-lysyl(4)-[histone H3]: GENERIC:15547; reactive part L-lysine residue (CHEBI:29969)
- 2 x formaldehyde: CHEBI:16842; formula CH2O, charge 0; SMILES C=O
- 2 x AH2 [hydrogen donor]: CHEBI:17499; formula H2R, charge 0; SMILES [H]*[H]
Reaction SMILES (left to right): *N[C@@H](CCCC[NH+](C)C)C(*)=O.*.*.[H]O[H].[H]O[H]>>*N[C@@H](CCCC[NH3+])C(*)=O.[H]C([H])=O.[H]C([H])=O.[H]*[H].[H]*[H]
Status: approved, chemically balanced.

Enzymes curated in Swiss-Prot (9 proteins, 5 organisms):
- Homo sapiens (Human): KDM1A (O60341; physiological direction left-to-right; experimental; PMID:15620353, PMID:15811342, PMID:26214369, PMID:27292636); KDM1B (Q8NB78; physiological direction left-to-right; experimental; PMID:23260659, PMID:23357850, PMID:30970244)
- Caenorhabditis elegans: amx-1 (Q21988; curator inference; PMID:34329293); spr-5 (Q9XWP6; curator inference; PMID:34329293)
- Mus musculus (Mouse): Kdm1a (Q6ZQ88; physiological direction left-to-right; by similarity); Kdm1b (Q8CIG3; physiological direction left-to-right; by similarity)
- Rattus norvegicus (Rat): Kdm1a (A0A8I6G2K8; physiological direction left-to-right; by similarity)
- Schizosaccharomyces pombe (strain 972 / ATCC 24843) (Fission yeast): lsd2 (Q10135; by similarity); lsd1 (Q9Y802; by similarity)

Literature: PMID:15811342, PMID:19624733

Enzyme classification: EC 1.14.99.66, [histone-H3]-N(6),N(6)-dimethyl-L-lysine(4) FAD-dependent demethylase
Gene Ontology function: GO:0140682 FAD-dependent H3K4me/H3K4me3 demethylase activity
Cross-references: MetaCyc RXN-20644
Comment: Multi-step reaction: RHEA:60248 and RHEA:60256
Rhea entry RHEA:60244.
